An enzyme class
Reactions measured:
- UDPgalactose + Kaempferol <-> UDP + Kaempferol 3-O-beta-D-galactoside
- UDP-D-galactose + Kaempferol <-> UDP + Kaempferol 3-O-beta-D-galactoside
- UDP-D-galactose + Quercetin <-> UDP + Quercetin 3-O-beta-D-galactoside

EC 2.4.1.234, kaempferol 3-O-galactosyltransferase (SABIO-RK enzyme)
Other names: UDP-galactose:kaempferol 3-O-beta-D-galactosyltransferase; F3GalTase
Class: Transferases > Glycosyltransferases > Hexosyltransferases